Organism: Chlorobium limicola (strain DSM 245 / NBRC 103803 / 6330)

Member: Lipoprotein signal peptidase, gene lspA (Clim_1798), UniProt B3EEM7, EC 3.4.23.36
  Release of signal peptides from bacterial membrane prolipoproteins. Hydrolyzes -Xaa-Yaa-Zaa-|-(S,diacylglyceryl)Cys-, in which Xaa is hydrophobic (preferably Leu), and Yaa (Ala or Ser) and Zaa (Gly or Ala) have small, neutral side chains.
  Location: Cell inner membrane; Multi-pass membrane protein
  Evidence for the pathway: by sequence model

Pathway: lipoprotein biosynthesis (signal peptide cleavage) (protein modification) in Chlorobium limicola (strain DSM 245 / NBRC 103803 / 6330).
